MNXR184335: long-chain-alcohol O-fatty-acyltransferase

Reaction: a very-long-chain fatty alcohol + a long-chain fatty acyl-CoA = CoA + VLC-alcohol-LC-acyl-ester
Not balanced or not checked.
EC numbers: 2.3.1.75 (long-chain-alcohol O-fatty-acyltransferase)

The same reaction in each source database:
- ModelSEED rxn41957: Very-Long-Chain-Alcohols + Long-Chain-Acyl-CoAs = CoA + VLC-alcohol-LC-acyl-ester
